N-acetyl-S-pentachloro-1,3-butadienylcysteine
Homo sapiens, Comparative Toxicogenomics Database, MeSH C049739

Interactions in context:
- CYP3A4 protein results in increased oxidation of N-acetyl-S-pentachloro-1,3-butadienylcysteine (PMID 8555406)
- CYP3A5 protein results in increased oxidation of N-acetyl-S-pentachloro-1,3-butadienylcysteine (PMID 8555406)
